Causal activity model. Organism: Danio rerio.

1. activity of abcc6a [mutant phenotype: PMID 30030150]
   is causally upstream of or within inhibition of non-skeletal tissue mineralization [mutant phenotype: PMID 30030150]

Gene products: abcc6a

Model: ZDB-PUB-180722-16 enabled by abcc6a Drer